Target: GLYR1
Organism: Homo sapiens
Identifier: Q49A26
Protein name: Cytokine-like nuclear factor N-PAC

Regulation collected from pathway and interaction resources:
- RBCK1+RNF31 complex inhibits GLYR1 [SIGNOR; PMID 25278611]
- SPOP (Speckle-type POZ protein) inhibits GLYR1 [SIGNOR; PMID 25278611]
- Ubiquitination at Lys338 by RBCK1 [SIGNOR; PMID 25278611]; RNF31 [SIGNOR; PMID 25278611]
- Ubiquitination at Lys495 by RBCK1 [SIGNOR; PMID 25278611]; RNF31 [SIGNOR; PMID 25278611]
- Ubiquitination at Lys505 by RBCK1 [SIGNOR; PMID 25278611]; RNF31 [SIGNOR; PMID 25278611]
- Ubiquitination at Lys535 by RBCK1 [SIGNOR; PMID 25278611]; RNF31 [SIGNOR; PMID 25278611]
- Binding partners, no direction known: FHL2 [HuRI, IntAct; PMID 25416956, 31515488]

Intercellular roles and location: intracellular